MNXR199354: reaction in the MetaNetX namespace

Reaction: 2 succinyl-CoA + a cyclic beta-1,2-glucan = a succinylated cyclic beta-1,2-glucan + 2 CoA
Mass and charge balanced.
EC numbers: 2.3.1

The same reaction in each source database:
- MetaCyc RXN-22507: a cyclic beta-1,2-glucan + 2 succinyl-CoA => a succinylated cyclic beta-1,2-glucan + 2 coenzyme A
